Causal activity model. Organism: Mus musculus.

1. D-glucose transmembrane transporter activity, enabled by Slc2a2 [direct assay: PMID 10823833]
   ends in: cytosol [PMID 10823833]
   output: alpha-D-glucose
   part of: positive regulation of insulin secretion involved in cellular response to glucose stimulus (occurs in type B pancreatic cell) [PMID 10823833, PMID 10969832]
   starts from: extracellular region [PMID 10823833]
   transports or maintains localisation of: alpha-D-glucose [PMID 10823833]
   provides input for step 2 (Gck glucokinase activity) [direct assay: PMID 10823833]
2. glucokinase activity, enabled by Gck [author statement supported by traceable reference: PMID 10823833]
   input: alpha-D-glucose; alpha-D-glucose
   occurs in: cytosol
   part of: glycolytic process (part of positive regulation of insulin secretion involved in cellular response to glucose stimulus (occurs in type B pancreatic cell))
   is causally upstream of, positive effect (+) step 3 (phosphoglycerate kinase activity)
3. phosphoglycerate kinase activity
   output: ATP(4-)
   part of: glycolytic process (part of positive regulation of insulin secretion involved in cellular response to glucose stimulus (occurs in type B pancreatic cell))
   is causally upstream of, positive effect (+) step 4 (pyruvate kinase activity)
4. pyruvate kinase activity
   output: ATP(4-)
   part of: glycolytic process (part of positive regulation of insulin secretion involved in cellular response to glucose stimulus (occurs in type B pancreatic cell))
   is causally upstream of, positive effect (+) step 5 (pyruvate decarboxylation to acetyl-CoA)
5. pyruvate decarboxylation to acetyl-CoA
   part of: positive regulation of insulin secretion involved in cellular response to glucose stimulus (occurs in type B pancreatic cell)
   is causally upstream of, positive effect (+) step 6 (tricarboxylic acid cycle)
6. tricarboxylic acid cycle
   part of: positive regulation of insulin secretion involved in cellular response to glucose stimulus (occurs in type B pancreatic cell)
   is causally upstream of, positive effect (+) step 7 (oxidative phosphorylation)
7. oxidative phosphorylation
   output: ATP(4-)
   part of: positive regulation of insulin secretion involved in cellular response to glucose stimulus (occurs in type B pancreatic cell)
   is causally upstream of, positive effect (+) step 8 (Abcc8 ATP binding)
8. ATP binding, enabled by Abcc8 [direct assay: PMID 7502040]
   input: ATP(4-)
   occurs in: plasma membrane [PMID 7502040]
   part of: positive regulation of insulin secretion involved in cellular response to glucose stimulus (occurs in type B pancreatic cell) [PMID 16924481]
   directly negatively regulates (-) step 9 (Kcnj11 inward rectifier potassium channel activity) [direct assay: PMID 7502040]
   directly positively regulates (+) step 11 (voltage-gated calcium channel complex voltage-gated calcium channel activity) [mutant phenotype: PMID 16924481]; step 10 (voltage-gated calcium channel complex voltage-gated calcium channel activity)
9. inward rectifier potassium channel activity, enabled by Kcnj11 [direct assay, mutant phenotype: PMID 33196462, PMID 7502040]
   occurs in: plasma membrane [PMID 7502040]
   directly negatively regulates (-) step 11 (voltage-gated calcium channel complex voltage-gated calcium channel activity) [mutant phenotype: PMID 16924481]; step 10 (voltage-gated calcium channel complex voltage-gated calcium channel activity)
10. voltage-gated calcium channel activity, enabled by voltage-gated calcium channel complex (made of Cacna1c, Cacna2d1, Cacng4) [mutant phenotype: PMID 12881419]
   occurs in: plasma membrane
   part of: positive regulation of insulin secretion involved in cellular response to glucose stimulus (occurs in type B pancreatic cell) [PMID 12881419, PMID 28115397]
11. voltage-gated calcium channel activity, enabled by voltage-gated calcium channel complex (made of Cacna1e, Cacna2d1) [mutant phenotype: PMID 11923483]
   occurs in: plasma membrane [PMID 11923483]
   part of: positive regulation of insulin secretion involved in cellular response to glucose stimulus (occurs in type B pancreatic cell) [PMID 11923483, PMID 28115397]

Gene products: Abcc8, Cacna1c, Cacna1e, Cacna2d1, Cacng4, Gck, Kcnj11, Slc2a2

Model: positive regulation of insulin secretion involved in cellular response to glucose stimulus (Mouse)